AMOTL2
Type: protein
Organism: Homo sapiens
Identifier: Q9Y2J4
Protein name: Angiomotin-like protein 2

Curated causal relations that act on it:
1. FGFR1 (Fibroblast growth factor receptor 1) up-regulates the activity of AMOTL2 by phosphorylation at Tyr107 (KGEELPTyEEAKAHS).
  Evidence (PMID 21937427; Homo sapiens, HEK-293 cell): These data support an idea that Amotl2 Tyr-103 can be phosphorylated by FGF receptor tyrosine kinase activity. We then determined whether Amotl2 Tyr-103 is required for its interaction with c-Src.  Amotl2 promotes MAPK/ERK activation via c-Src, which is dependent on phosphorylation of tyrosine residue at position 103 but independent of the C-terminal PDZ-binding domain.
2. WWP1 (NEDD4-like E3 ubiquitin-protein ligase WWP1) up-regulates the activity of AMOTL2 by ubiquitination at Lys347 (EKAGRIEkLESEIQR), Lys408 (ANRRLASkTQEAQAG).
  Evidence (PMID 34404733; Homo sapiens, HEK-293 cell): AMOTL2 mono-ubiquitination by WWP1 promotes contact inhibition by facilitating LATS activation Here, we provide evidence that the E3 ligase WWP1 (WW-domain containing protein 1) mono-ubiquitinates AMOTL2 (angiomotin-like 2) at K347 and K408.
3. LATS2 (Serine/threonine-protein kinase LATS2) down-regulates the activity of AMOTL2 by phosphorylation at Ser159 (HGHVRSLsERLLQLS).
  Evidence (PMID 24225952): The N-terminal regions of Amot proteins contain a conserved HXRXXS consensus site for LATS1/2-mediated phosphorylation. Amot family members. Knockdown of LATS1 and LATS2 endogenously reduced the phosphorylation of Amots detected by the phospho-specific antibodies. Mutation of the serine to alanine within this HXRXXS site in Amot and AmotL2 established that this site was essential for Hippo core kinase-mediated phosphorylation. Wild-type and non-phosphorylated Amot (Amot-S175A) were targeted to actin filaments, whereas phospho-mimic Amot (Amot-S175D) failed to be localized with actin.
4. MTOR (Serine/threonine-protein kinase mTOR) down-regulates the activity of AMOTL2 by phosphorylation at Ser759 (SSSQRAAsLDSVATS).
  Evidence (PMID 25998128): AMOTL2 is phosphorylated at serine 760 by mTORC2. Mutation of AMOTL2 mimicking constitutive Ser(760) phosphorylation blocks its ability to bind and repress YAP leading to increased relative expression of known YAP gene targets.
5. mTORC2 (complex: MTOR, EEF1A1, PRR5, RICTOR, DEPTOR, MLST8) down-regulates the activity of AMOTL2 by phosphorylation at Ser759 (SSSQRAAsLDSVATS).
  Evidence (PMID 25998128): AMOTL2 is phosphorylated at serine 760 by mTORC2. Mutation of AMOTL2 mimicking constitutive Ser(760) phosphorylation blocks its ability to bind and repress YAP leading to increased relative expression of known YAP gene targets.